Complex: Nuclear cap-binding complex
Organism: Caenorhabditis elegans
Complex Portal accession: CPX-957
Also called: CBP20-CBP80 complex; CBC; Cap complex
Assembly: Heterodimer

Binds co-transcriptionally to the 5-prime, m7GpppG-cap (m7G-cap) structures of all RNA polymerase II transcripts (mRNAs and pre-miRNAs). Required for various processes such as pre-mRNA splicing through commitment complex and spliceosome formation, export of mRNA out of the nucleus, degradation of nuclear mRNAs, primary miRNA processing and miRNA-mediated RNA interference. In the cytosol, importin-beta interacts with CBC-bound importin-alpha and promotes the dissociation of the RNA from CBC. Importin-complex-bound CBC gets reimported into the nucleus for reuse.

Properties: By similarity to other species, ncbp-2 directly binds the capped RNAs and ncbp-1 is required to stabilize the movement of the N-terminal loop of ncbp-2 and lock the CBC into a high affinity cap-binding state with the cap structure.

Gene Ontology: RNA 7-methylguanosine cap binding (GO:0000340); mRNA binding (GO:0003729); nuclear cap binding complex (GO:0005846); mRNA splicing, via spliceosome (GO:0000398); RNA cap binding (GO:0000339); nucleus (GO:0005634); primary miRNA processing (GO:0031053); mRNA transcription from RNA polymerase II promoter (GO:0042789); nuclear-transcribed mRNA catabolic process (GO:0000956); mRNA export from nucleus (GO:0006406); gene silencing by miRNA (GO:0035195); mRNA 3'-end processing (GO:0031124)

Components:
ncbp-1 (Nuclear cap-binding protein subunit 1, UniProt O01763), 1 copy
ncbp-2 (Nuclear cap-binding protein subunit 2, UniProt Q93594), 1 copy

Evidence: biological system reconstruction evidence based on inference from background scientific knowledge used in manual assertion (ECO:0005547)
References: PMID 24354960